Hydroxycinnamoyl-CoA shikimate/quinate hydroxycinnamoyl transferase (HST, UniProt Q9FI78)

Organism: Arabidopsis thaliana
EC: 2.3.1.133

Function:
Acyltransferase involved in the biosynthesis of lignin (PubMed:15161961, PubMed:26858288). Accepts caffeoyl-CoA and p-coumaroyl-CoA as substrates and transfers the acyl group on both shikimate and quinate acceptors (PubMed:15161961).

Reactions catalysed:
Shikimic acid + Coumaroyl-CoA => Coenzyme A + 4-Coumaroylshikimic acid
Caffeoyl-CoA + Quinate <= Coenzyme A + Chlorogenic acid
Coumaroyl-CoA + Quinate => Coenzyme A + 3-O-p-Coumaroylquinic acid
Dattelic acid + Coenzyme A => Caffeoyl-CoA + Shikimic acid
Coumaroyl-CoA + Quinate => Coenzyme A + p-Coumaroyl quinic acid
Chlorogenic acid + Coenzyme A => Caffeoyl-CoA + Quinate
5-O-Caffeoylshikimic acid + Coenzyme A => Caffeoyl-CoA + Shikimic acid